(2S*,3R*)-1-(biphenyl-4-carbonyl)piperazine-2,3-dicarboxylic acid
organism not stated, Comparative Toxicogenomics Database, MeSH C491996

Interactions in context:
- (2S*,3R*)-1-(biphenyl-4-carbonyl)piperazine-2,3-dicarboxylic acid analog binds to and results in decreased activity of [GRIN2A protein binds to GRIN1 protein] (PMID 14718249)
- (2S*,3R*)-1-(biphenyl-4-carbonyl)piperazine-2,3-dicarboxylic acid analog binds to and results in decreased activity of [GRIN2B protein binds to GRIN1 protein] (PMID 14718249)
- (2S*,3R*)-1-(biphenyl-4-carbonyl)piperazine-2,3-dicarboxylic acid analog binds to and results in decreased activity of [GRIN2C protein binds to GRIN1 protein] (PMID 14718249)
- (2S*,3R*)-1-(biphenyl-4-carbonyl)piperazine-2,3-dicarboxylic acid analog binds to and results in decreased activity of [GRIN2D protein binds to GRIN1 protein] (PMID 14718249)
- (2S*,3R*)-1-(biphenyl-4-carbonyl)piperazine-2,3-dicarboxylic acid binds to and results in decreased activity of [GRIN2A protein binds to GRIN1 protein] (PMID 14718249)
- (2S*,3R*)-1-(biphenyl-4-carbonyl)piperazine-2,3-dicarboxylic acid binds to and results in decreased activity of [GRIN2B protein binds to GRIN1 protein] (PMID 14718249)
- (2S*,3R*)-1-(biphenyl-4-carbonyl)piperazine-2,3-dicarboxylic acid binds to and results in decreased activity of [GRIN2C protein binds to GRIN1 protein] (PMID 14718249)
- (2S*,3R*)-1-(biphenyl-4-carbonyl)piperazine-2,3-dicarboxylic acid binds to and results in decreased activity of [GRIN2D protein binds to GRIN1 protein] (PMID 14718249)
